CRL3 E3 ubiquitin ligase complex, KLHL20 variant
Organism: Homo sapiens
Complex Portal accession: CPX-8109
Also called: CRL3-KLHL20 complex; BCR E3 ubiquitin ligase complex, KLHL20 variant; BCR E3 ubiquitin ligase complex, actinfilin variant; CRL3-actinfilin complex
Assembly: Heterohexamer

E3 ubiquitin ligase which catalyzes the transfer of ubiquitin from an E2 enzyme to a substrate bound to a substrate receptor by promoting the formation of an isopeptide bond between the Ub carboxy-terminus and specific lysine side chains on the substrate. CRL3-KLHL20 target proteins include the transcription regulator ZBTB7A (O95365) which regulates the transcription of genes involved in cell proliferation and differentiation and the alcium/calmodulin-dependent serine/threonine kinase DAPK (P53355/Q9UIK4/O43293), a mediator of interferon-induced cell death

Properties: The cullin protein (CUL3) acts as an assembly factor that provides a scaffold for assembly of a RING box-domain protein (RBX1) and a BTB (Bric-a-brac, Tramtrack, and Broad) domain-containing proteins as substrate receptor. The BTB adaptor domain dimerizes and recruits two CUL3 subunits into the CRL3 complex via an 8 amino acid N-terminal extension sequence of CUL3 which enables binding to the 3-box, a two-helix extension of the BTB domain, in a hydrophobic groove centrally located between the BTB and BACK domains of the adaptor. The BTB-containing proteins typically host a second protein-protein interaction domain, so that a single subunit functions as both adaptor and substrate-recognition module.

Gene Ontology: Cul3-RING ubiquitin ligase complex (GO:0031463); ubiquitin protein ligase activity (GO:0061630); proteasome-mediated ubiquitin-dependent protein catabolic process (GO:0043161); ubiquitin binding (GO:0043130)

Components:
RBX1 (E3 ubiquitin-protein ligase RBX1, UniProt P62877), 2 copies
CUL3 (Cullin-3, UniProt Q13618), 2 copies
KLHL20 (Kelch-like protein 20, UniProt Q9Y2M5), 2 copies

EC: 2.3.2.32
Reactome: R-HSA-976101
Evidence: biological system reconstruction evidence based on inference from background scientific knowledge used in manual assertion (ECO:0005547)
References: PMID 37011832, PMID 35580799, PMID 24959344, PMID 29249570